Pathways Activated during Human Asthma Exacerbation as Revealed by Gene Expression Patterns in Blood
Pathways Activated during Human Asthma Exacerbation as Revealed by Gene Expression Patterns in Blood. Unnur S. Bjornsdottir, et al. PLoS One. 2011;6(7):e21902. PMC3136489, F7

Type I and Type II interferon-induced genes including IRFs that are involved in the regulation of interferon response, and the JAK-STAT signaling components of the IFN signaling pathway that are upregulated in Subgroup X exacerbations are shown in red.

Possible Homo sapiens genes, matched automatically to the figure's text: IFNA10, IL6, IFNG, STAT1, STAT2, PIAS1, STAT4, IRF1, GBP1, MX1, IFITM1, IFI30, IFITM2, IFI6, IFIT1, PSMB8, MX2, ISG20, IFIH1, ISG15, GBP2
